Enolase (gene ENO, UniProt Q8G5I9, HMDBP13204); also called 2-phospho-D-glycerate hydro-lyase, 2-phosphoglycerate dehydratase

Organism: Bifidobacterium longum NCC2705
EC: 4.2.1.11
Specific function: Catalyzes the reversible conversion of 2-phosphoglycerate into phosphoenolpyruvate. It is essential for the degradation of carbohydrates via glycolysis.
Domains: Enolase_C (PF00113), Enolase_N (PF03952)

Pathways
Biosynthesis of amino acids (map01230); Biosynthesis of secondary metabolites (map01110); Carbon metabolism (map01200); glycolysis; Glycolysis / Gluconeogenesis (map00010); Methane metabolism (map00680); Microbial metabolism in diverse environments (map01120); RNA degradation (map03018)

Gene Ontology
Biological process: glycolysis
Cellular component: phosphopyruvate hydratase complex; extracellular region; cell surface
Molecular function: magnesium ion binding; phosphopyruvate hydratase activity

References
PMID 12381787